Ofloxacin
Canis lupus familiaris, Comparative Toxicogenomics Database, MeSH D015242

Ofloxacin results in increased expression of mRNA:
- CAPN1, CASP12, CASP8, DDIT3, HSPA5, TNF, TNFRSF1A, TRADD (PMID 24582689)

Ofloxacin results in increased expression of protein:
- CASP12, TNF, TNFRSF1A (PMID 24582689)

Interactions in context:
- TNFRSF1A mutant form inhibits the reaction [Ofloxacin results in increased expression of CASP8 mRNA] (PMID 24582689)
- TNFRSF1A mutant form inhibits the reaction [Ofloxacin results in increased expression of TRADD mRNA] (PMID 24582689)

Effects on cell and tissue processes:
- Ofloxacin results in increased apoptotic process, in Chondrocytes, Cells, Cultured (PMID 24582689)
- TNFRSF1A mutant form inhibits the reaction [Ofloxacin results in increased apoptotic process], in Chondrocytes, Cells, Cultured (PMID 24582689)
- Ofloxacin results in decreased cell population proliferation, in Chondrocytes, Cells, Cultured (PMID 24582689)
